D-ribulose 1-phosphate = glycolaldehyde + dihydroxyacetone phosphate
Rhea reaction RHEA:64872

Left side:
- D-ribulose 1-phosphate [D-ribulose 1-phosphate(2−)]: CHEBI:71680; formula C5H9O8P, charge -2; SMILES O=C(COP(=O)([O-])[O-])[C@H](O)[C@H](O)CO
Right side:
- glycolaldehyde: CHEBI:17071; formula C2H4O2, charge 0; SMILES O=CCO
- dihydroxyacetone phosphate [glycerone phosphate(2−)]: CHEBI:57642; formula C3H5O6P, charge -2; SMILES O=C(CO)COP(=O)([O-])[O-]
Reaction SMILES (left to right): O=C(COP(=O)([O-])[O-])[C@H](O)[C@H](O)CO>>[H]C(=O)CO.O=C(CO)COP(=O)([O-])[O-]
Status: approved, chemically balanced.
Cross-references: EcoCyc DARABALDOL-RXN; MetaCyc DARABALDOL-RXN; KEGG R12696
Comment: Published in: "Overproduction and substrate specificity of a bacterial fuculose-1-phosphate aldolase: A new enzymatic catalyst for stereocontrolled aldol condensation" Ozaki A, Toone EJ, von der Osten CH, Sinskey AJ, Whitesides GM J. Am. Chem. Soc. 1990, 112. 4970-4971 https://pubs.acs.org/doi/pdf/10.1021/ja00168a058

Enzymes curated in Swiss-Prot (2 proteins, 2 organisms):
- Halopiger xanaduensis (strain DSM 18323 / JCM 14033 / SH-6): Halxa_2272, Ribulose-1-phosphate aldolase (F8D9F5; physiological direction left-to-right; experimental; PMID:36434094)
- Escherichia coli (strain K12): fucA, L-fuculose phosphate aldolase (P0AB87; physiological direction left-to-right; curator inference; PMID:4928018)

Literature: PMID:17927915, PMID:4928018
